(-)-casbene (cpd39140) in ModelSEED biochemistry

formula C20H32, charge 0; SMILES C/C1=C\CC/C(C)=C/[C@@H]2[C@H](CC/C(C)=C/CC1)C2(C)C; InChIKey ZJMVJDFTNPZVMB-UNUVTCOTSA-N

Synonyms: (1S,2R,3E,7E,11E)-4,8,12,15,15-pentamethylbicyclo[12.1.0]pentadeca-3,7,11-triene

ChEBI 157595

Consumed in:
- O2 + (-)-casbene + reduced [NADPH--hemoprotein reductase] <=> H2O + H+ + 8-hydroxycasbene + oxidized [NADPH--hemoprotein reductase] (rxn55898)
- O2 + (-)-casbene + reduced [NADPH--hemoprotein reductase] <=> H2O + H+ + 4-hydroxycasbene + oxidized [NADPH--hemoprotein reductase] (rxn55899)